Organism: Bos taurus

Pathways
De Novo Triacylglycerol Biosynthesis TG(21:0/a-13:0/i-12:0) (SMP0109612); De Novo Triacylglycerol Biosynthesis TG(21:0/a-13:0/i-13:0) (SMP0109613); De Novo Triacylglycerol Biosynthesis TG(21:0/a-13:0/i-14:0) (SMP0109614); De Novo Triacylglycerol Biosynthesis TG(21:0/a-13:0/i-15:0) (SMP0109615); De Novo Triacylglycerol Biosynthesis TG(21:0/a-13:0/i-16:0) (SMP0109616); De Novo Triacylglycerol Biosynthesis TG(21:0/a-13:0/i-17:0) (SMP0109617); De Novo Triacylglycerol Biosynthesis TG(21:0/a-13:0/i-18:0) (SMP0109618); De Novo Triacylglycerol Biosynthesis TG(21:0/a-13:0/i-19:0) (SMP0109619); De Novo Triacylglycerol Biosynthesis TG(21:0/a-13:0/i-20:0) (SMP0109620); De Novo Triacylglycerol Biosynthesis TG(21:0/a-13:0/i-21:0) (SMP0109621); De Novo Triacylglycerol Biosynthesis TG(21:0/a-13:0/i-22:0) (SMP0109622); De Novo Triacylglycerol Biosynthesis TG(21:0/a-13:0/i-24:0) (SMP0109623); De Novo Triacylglycerol Biosynthesis TG(21:0/a-15:0/a-15:0) (SMP0109624); De Novo Triacylglycerol Biosynthesis TG(21:0/a-15:0/a-17:0) (SMP0109625); De Novo Triacylglycerol Biosynthesis TG(21:0/a-15:0/a-21:0) (SMP0109626); De Novo Triacylglycerol Biosynthesis TG(21:0/a-15:0/a-25:0) (SMP0109627); De Novo Triacylglycerol Biosynthesis TG(21:0/a-15:0/i-12:0) (SMP0109628); De Novo Triacylglycerol Biosynthesis TG(21:0/a-15:0/i-13:0) (SMP0109629); De Novo Triacylglycerol Biosynthesis TG(21:0/a-15:0/i-14:0) (SMP0109630); De Novo Triacylglycerol Biosynthesis TG(21:0/a-15:0/i-15:0) (SMP0109631); De Novo Triacylglycerol Biosynthesis TG(21:0/a-15:0/i-16:0) (SMP0109632); De Novo Triacylglycerol Biosynthesis TG(21:0/a-15:0/i-17:0) (SMP0109633); De Novo Triacylglycerol Biosynthesis TG(21:0/a-15:0/i-18:0) (SMP0109634); De Novo Triacylglycerol Biosynthesis TG(21:0/a-15:0/i-19:0) (SMP0109635); De Novo Triacylglycerol Biosynthesis TG(21:0/a-15:0/i-20:0) (SMP0109636); De Novo Triacylglycerol Biosynthesis TG(21:0/a-15:0/i-21:0) (SMP0109637); De Novo Triacylglycerol Biosynthesis TG(21:0/a-15:0/i-22:0) (SMP0109638); De Novo Triacylglycerol Biosynthesis TG(21:0/a-15:0/i-24:0) (SMP0109639); De Novo Triacylglycerol Biosynthesis TG(21:0/a-17:0/a-17:0) (SMP0109640); De Novo Triacylglycerol Biosynthesis TG(21:0/a-17:0/a-21:0) (SMP0109641); De Novo Triacylglycerol Biosynthesis TG(21:0/a-17:0/a-25:0) (SMP0109642); De Novo Triacylglycerol Biosynthesis TG(21:0/a-17:0/i-12:0) (SMP0109643); De Novo Triacylglycerol Biosynthesis TG(21:0/a-17:0/i-13:0) (SMP0109644); De Novo Triacylglycerol Biosynthesis TG(21:0/a-17:0/i-14:0) (SMP0109645); De Novo Triacylglycerol Biosynthesis TG(21:0/a-17:0/i-15:0) (SMP0109646); De Novo Triacylglycerol Biosynthesis TG(21:0/a-17:0/i-16:0) (SMP0109647); De Novo Triacylglycerol Biosynthesis TG(21:0/a-17:0/i-17:0) (SMP0109648); De Novo Triacylglycerol Biosynthesis TG(21:0/a-17:0/i-18:0) (SMP0109649); De Novo Triacylglycerol Biosynthesis TG(21:0/a-17:0/i-19:0) (SMP0109650); De Novo Triacylglycerol Biosynthesis TG(21:0/a-17:0/i-20:0) (SMP0109651); De Novo Triacylglycerol Biosynthesis TG(21:0/a-17:0/i-21:0) (SMP0109652); De Novo Triacylglycerol Biosynthesis TG(21:0/a-17:0/i-22:0) (SMP0109653); De Novo Triacylglycerol Biosynthesis TG(21:0/a-17:0/i-24:0) (SMP0109654); De Novo Triacylglycerol Biosynthesis TG(21:0/a-21:0/a-21:0) (SMP0109655); De Novo Triacylglycerol Biosynthesis TG(21:0/a-21:0/a-25:0) (SMP0109656); De Novo Triacylglycerol Biosynthesis TG(21:0/a-21:0/i-12:0) (SMP0109657); De Novo Triacylglycerol Biosynthesis TG(21:0/a-21:0/i-13:0) (SMP0109658); De Novo Triacylglycerol Biosynthesis TG(21:0/a-21:0/i-14:0) (SMP0109659); De Novo Triacylglycerol Biosynthesis TG(21:0/a-21:0/i-15:0) (SMP0109660); De Novo Triacylglycerol Biosynthesis TG(21:0/a-21:0/i-16:0) (SMP0109661); De Novo Triacylglycerol Biosynthesis TG(21:0/a-21:0/i-17:0) (SMP0109662); De Novo Triacylglycerol Biosynthesis TG(21:0/a-21:0/i-18:0) (SMP0109663); De Novo Triacylglycerol Biosynthesis TG(21:0/a-21:0/i-19:0) (SMP0109664); De Novo Triacylglycerol Biosynthesis TG(21:0/a-21:0/i-20:0) (SMP0109665); De Novo Triacylglycerol Biosynthesis TG(21:0/a-21:0/i-21:0) (SMP0109666); De Novo Triacylglycerol Biosynthesis TG(21:0/a-21:0/i-22:0) (SMP0109667); De Novo Triacylglycerol Biosynthesis TG(21:0/a-21:0/i-24:0) (SMP0109668); De Novo Triacylglycerol Biosynthesis TG(21:0/a-25:0/a-25:0) (SMP0109669); De Novo Triacylglycerol Biosynthesis TG(21:0/a-25:0/i-12:0) (SMP0109670); De Novo Triacylglycerol Biosynthesis TG(21:0/a-25:0/i-13:0) (SMP0109671); De Novo Triacylglycerol Biosynthesis TG(21:0/a-25:0/i-14:0) (SMP0109672); De Novo Triacylglycerol Biosynthesis TG(21:0/a-25:0/i-15:0) (SMP0109673); De Novo Triacylglycerol Biosynthesis TG(21:0/a-25:0/i-16:0) (SMP0109674); De Novo Triacylglycerol Biosynthesis TG(21:0/a-25:0/i-17:0) (SMP0109675); De Novo Triacylglycerol Biosynthesis TG(21:0/a-25:0/i-18:0) (SMP0109676); De Novo Triacylglycerol Biosynthesis TG(21:0/a-25:0/i-19:0) (SMP0109677); De Novo Triacylglycerol Biosynthesis TG(21:0/a-25:0/i-20:0) (SMP0109678); De Novo Triacylglycerol Biosynthesis TG(21:0/a-25:0/i-21:0) (SMP0109679); De Novo Triacylglycerol Biosynthesis TG(21:0/a-25:0/i-22:0) (SMP0109680); De Novo Triacylglycerol Biosynthesis TG(21:0/a-25:0/i-24:0) (SMP0109681); De Novo Triacylglycerol Biosynthesis TG(21:0/i-12:0/i-12:0) (SMP0109682); De Novo Triacylglycerol Biosynthesis TG(21:0/i-12:0/i-13:0) (SMP0109683); De Novo Triacylglycerol Biosynthesis TG(21:0/i-12:0/i-14:0) (SMP0109684); De Novo Triacylglycerol Biosynthesis TG(21:0/i-12:0/i-15:0) (SMP0109685); De Novo Triacylglycerol Biosynthesis TG(21:0/i-12:0/i-16:0) (SMP0109686); De Novo Triacylglycerol Biosynthesis TG(21:0/i-12:0/i-17:0) (SMP0109687); De Novo Triacylglycerol Biosynthesis TG(21:0/i-12:0/i-18:0) (SMP0109688); De Novo Triacylglycerol Biosynthesis TG(21:0/i-12:0/i-19:0) (SMP0109689); De Novo Triacylglycerol Biosynthesis TG(21:0/i-12:0/i-20:0) (SMP0109690); De Novo Triacylglycerol Biosynthesis TG(21:0/i-12:0/i-21:0) (SMP0109691); De Novo Triacylglycerol Biosynthesis TG(21:0/i-12:0/i-22:0) (SMP0109692); De Novo Triacylglycerol Biosynthesis TG(21:0/i-12:0/i-24:0) (SMP0109693); De Novo Triacylglycerol Biosynthesis TG(21:0/i-13:0/i-13:0) (SMP0109694); De Novo Triacylglycerol Biosynthesis TG(21:0/i-13:0/i-14:0) (SMP0109695); De Novo Triacylglycerol Biosynthesis TG(21:0/i-13:0/i-15:0) (SMP0109696); De Novo Triacylglycerol Biosynthesis TG(21:0/i-13:0/i-16:0) (SMP0109697); De Novo Triacylglycerol Biosynthesis TG(21:0/i-13:0/i-17:0) (SMP0109698); De Novo Triacylglycerol Biosynthesis TG(21:0/i-13:0/i-18:0) (SMP0109699); De Novo Triacylglycerol Biosynthesis TG(21:0/i-13:0/i-19:0) (SMP0109700); De Novo Triacylglycerol Biosynthesis TG(21:0/i-13:0/i-20:0) (SMP0109701); De Novo Triacylglycerol Biosynthesis TG(21:0/i-13:0/i-21:0) (SMP0109702); De Novo Triacylglycerol Biosynthesis TG(21:0/i-13:0/i-22:0) (SMP0109703); De Novo Triacylglycerol Biosynthesis TG(21:0/i-13:0/i-24:0) (SMP0109704); De Novo Triacylglycerol Biosynthesis TG(21:0/i-14:0/i-14:0) (SMP0109705); De Novo Triacylglycerol Biosynthesis TG(21:0/i-14:0/i-15:0) (SMP0109706); De Novo Triacylglycerol Biosynthesis TG(21:0/i-14:0/i-16:0) (SMP0109707); De Novo Triacylglycerol Biosynthesis TG(21:0/i-14:0/i-17:0) (SMP0109708); De Novo Triacylglycerol Biosynthesis TG(21:0/i-14:0/i-18:0) (SMP0109709); De Novo Triacylglycerol Biosynthesis TG(21:0/i-14:0/i-19:0) (SMP0109710); De Novo Triacylglycerol Biosynthesis TG(21:0/i-14:0/i-20:0) (SMP0109711); De Novo Triacylglycerol Biosynthesis TG(21:0/i-14:0/i-21:0) (SMP0109712); De Novo Triacylglycerol Biosynthesis TG(21:0/i-14:0/i-22:0) (SMP0109713); De Novo Triacylglycerol Biosynthesis TG(21:0/i-14:0/i-24:0) (SMP0109714); De Novo Triacylglycerol Biosynthesis TG(21:0/i-15:0/i-15:0) (SMP0109715); De Novo Triacylglycerol Biosynthesis TG(21:0/i-15:0/i-16:0) (SMP0109716); De Novo Triacylglycerol Biosynthesis TG(21:0/i-15:0/i-17:0) (SMP0109717); De Novo Triacylglycerol Biosynthesis TG(21:0/i-15:0/i-18:0) (SMP0109718); De Novo Triacylglycerol Biosynthesis TG(21:0/i-15:0/i-19:0) (SMP0109719); De Novo Triacylglycerol Biosynthesis TG(21:0/i-15:0/i-20:0) (SMP0109720); De Novo Triacylglycerol Biosynthesis TG(21:0/i-15:0/i-21:0) (SMP0109721); De Novo Triacylglycerol Biosynthesis TG(21:0/i-15:0/i-22:0) (SMP0109722); De Novo Triacylglycerol Biosynthesis TG(21:0/i-15:0/i-24:0) (SMP0109723); De Novo Triacylglycerol Biosynthesis TG(21:0/i-16:0/i-16:0) (SMP0109724); De Novo Triacylglycerol Biosynthesis TG(21:0/i-16:0/i-17:0) (SMP0109725); De Novo Triacylglycerol Biosynthesis TG(21:0/i-16:0/i-18:0) (SMP0109726); De Novo Triacylglycerol Biosynthesis TG(21:0/i-16:0/i-19:0) (SMP0109727); De Novo Triacylglycerol Biosynthesis TG(21:0/i-16:0/i-20:0) (SMP0109728); De Novo Triacylglycerol Biosynthesis TG(21:0/i-16:0/i-21:0) (SMP0109729); De Novo Triacylglycerol Biosynthesis TG(21:0/i-16:0/i-22:0) (SMP0109730); De Novo Triacylglycerol Biosynthesis TG(21:0/i-16:0/i-24:0) (SMP0109731); De Novo Triacylglycerol Biosynthesis TG(21:0/i-17:0/i-17:0) (SMP0109732); De Novo Triacylglycerol Biosynthesis TG(21:0/i-17:0/i-18:0) (SMP0109733); De Novo Triacylglycerol Biosynthesis TG(21:0/i-17:0/i-19:0) (SMP0109734); De Novo Triacylglycerol Biosynthesis TG(21:0/i-17:0/i-20:0) (SMP0109735); De Novo Triacylglycerol Biosynthesis TG(21:0/i-17:0/i-21:0) (SMP0109736); De Novo Triacylglycerol Biosynthesis TG(21:0/i-17:0/i-22:0) (SMP0109737); De Novo Triacylglycerol Biosynthesis TG(21:0/i-17:0/i-24:0) (SMP0109738); De Novo Triacylglycerol Biosynthesis TG(21:0/i-18:0/i-18:0) (SMP0109739); De Novo Triacylglycerol Biosynthesis TG(21:0/i-18:0/i-19:0) (SMP0109740); De Novo Triacylglycerol Biosynthesis TG(21:0/i-18:0/i-20:0) (SMP0109741); De Novo Triacylglycerol Biosynthesis TG(21:0/i-18:0/i-21:0) (SMP0109742); De Novo Triacylglycerol Biosynthesis TG(21:0/i-18:0/i-22:0) (SMP0109743); De Novo Triacylglycerol Biosynthesis TG(21:0/i-18:0/i-24:0) (SMP0109744); De Novo Triacylglycerol Biosynthesis TG(21:0/i-19:0/i-19:0) (SMP0109745); De Novo Triacylglycerol Biosynthesis TG(21:0/i-19:0/i-20:0) (SMP0109746); De Novo Triacylglycerol Biosynthesis TG(21:0/i-19:0/i-21:0) (SMP0109747); De Novo Triacylglycerol Biosynthesis TG(21:0/i-19:0/i-22:0) (SMP0109748); De Novo Triacylglycerol Biosynthesis TG(21:0/i-19:0/i-24:0) (SMP0109749); De Novo Triacylglycerol Biosynthesis TG(21:0/i-20:0/i-20:0) (SMP0109750); De Novo Triacylglycerol Biosynthesis TG(21:0/i-20:0/i-21:0) (SMP0109751); De Novo Triacylglycerol Biosynthesis TG(21:0/i-20:0/i-22:0) (SMP0109752); De Novo Triacylglycerol Biosynthesis TG(21:0/i-20:0/i-24:0) (SMP0109753); De Novo Triacylglycerol Biosynthesis TG(21:0/i-21:0/i-21:0) (SMP0109754); De Novo Triacylglycerol Biosynthesis TG(21:0/i-21:0/i-22:0) (SMP0109755); De Novo Triacylglycerol Biosynthesis TG(21:0/i-21:0/i-24:0) (SMP0109756); De Novo Triacylglycerol Biosynthesis TG(21:0/i-22:0/i-22:0) (SMP0109757); De Novo Triacylglycerol Biosynthesis TG(21:0/i-22:0/i-24:0) (SMP0109758); De Novo Triacylglycerol Biosynthesis TG(21:0/i-24:0/i-24:0) (SMP0109759); De Novo Triacylglycerol Biosynthesis TG(22:0/10:0/10:0) (SMP0108437); De Novo Triacylglycerol Biosynthesis TG(22:0/10:0/12:0) (SMP0108408); De Novo Triacylglycerol Biosynthesis TG(22:0/10:0/13:0) (SMP0108423); De Novo Triacylglycerol Biosynthesis TG(22:0/12:0/12:0) (SMP0108405); De Novo Triacylglycerol Biosynthesis TG(22:0/12:0/13:0) (SMP0108403); De Novo Triacylglycerol Biosynthesis TG(22:0/12:0/14:0) (SMP0108414); De Novo Triacylglycerol Biosynthesis TG(22:0/12:0/15:0) (SMP0108426); De Novo Triacylglycerol Biosynthesis TG(22:0/12:0/18:0) (SMP0108407); De Novo Triacylglycerol Biosynthesis TG(22:0/12:0/8:0) (SMP0108420); De Novo Triacylglycerol Biosynthesis TG(22:0/12:0/a-13:0) (SMP0109760); De Novo Triacylglycerol Biosynthesis TG(22:0/12:0/a-15:0) (SMP0109761); De Novo Triacylglycerol Biosynthesis TG(22:0/12:0/a-17:0) (SMP0109762); De Novo Triacylglycerol Biosynthesis TG(22:0/12:0/a-21:0) (SMP0109763); De Novo Triacylglycerol Biosynthesis TG(22:0/12:0/a-25:0) (SMP0109764); De Novo Triacylglycerol Biosynthesis TG(22:0/12:0/i-12:0) (SMP0109765); De Novo Triacylglycerol Biosynthesis TG(22:0/12:0/i-13:0) (SMP0109766); De Novo Triacylglycerol Biosynthesis TG(22:0/12:0/i-14:0) (SMP0109767); De Novo Triacylglycerol Biosynthesis TG(22:0/12:0/i-15:0) (SMP0109768); De Novo Triacylglycerol Biosynthesis TG(22:0/12:0/i-16:0) (SMP0109769); De Novo Triacylglycerol Biosynthesis TG(22:0/12:0/i-17:0) (SMP0109770); De Novo Triacylglycerol Biosynthesis TG(22:0/12:0/i-18:0) (SMP0109771); De Novo Triacylglycerol Biosynthesis TG(22:0/12:0/i-19:0) (SMP0109772); De Novo Triacylglycerol Biosynthesis TG(22:0/12:0/i-20:0) (SMP0109773); De Novo Triacylglycerol Biosynthesis TG(22:0/12:0/i-21:0) (SMP0109774); De Novo Triacylglycerol Biosynthesis TG(22:0/12:0/i-22:0) (SMP0109775); De Novo Triacylglycerol Biosynthesis TG(22:0/12:0/i-24:0) (SMP0109776); De Novo Triacylglycerol Biosynthesis TG(22:0/13:0/13:0) (SMP0108436); De Novo Triacylglycerol Biosynthesis TG(22:0/13:0/15:0) (SMP0108428); De Novo Triacylglycerol Biosynthesis TG(22:0/13:0/16:0) (SMP0108430); De Novo Triacylglycerol Biosynthesis TG(22:0/13:0/17:0) (SMP0108419); De Novo Triacylglycerol Biosynthesis TG(22:0/13:0/18:0) (SMP0108413); De Novo Triacylglycerol Biosynthesis TG(22:0/13:0/8:0) (SMP0108411); De Novo Triacylglycerol Biosynthesis TG(22:0/13:0/a-13:0) (SMP0109777); De Novo Triacylglycerol Biosynthesis TG(22:0/13:0/a-15:0) (SMP0109778); De Novo Triacylglycerol Biosynthesis TG(22:0/13:0/a-17:0) (SMP0109779); De Novo Triacylglycerol Biosynthesis TG(22:0/13:0/a-21:0) (SMP0109780); De Novo Triacylglycerol Biosynthesis TG(22:0/13:0/a-25:0) (SMP0109781); De Novo Triacylglycerol Biosynthesis TG(22:0/13:0/i-12:0) (SMP0109782); De Novo Triacylglycerol Biosynthesis TG(22:0/13:0/i-13:0) (SMP0109783); De Novo Triacylglycerol Biosynthesis TG(22:0/13:0/i-14:0) (SMP0109784); De Novo Triacylglycerol Biosynthesis TG(22:0/13:0/i-15:0) (SMP0109785); De Novo Triacylglycerol Biosynthesis TG(22:0/13:0/i-16:0) (SMP0109786); De Novo Triacylglycerol Biosynthesis TG(22:0/13:0/i-17:0) (SMP0109787); De Novo Triacylglycerol Biosynthesis TG(22:0/13:0/i-18:0) (SMP0109788); De Novo Triacylglycerol Biosynthesis TG(22:0/13:0/i-19:0) (SMP0109789); De Novo Triacylglycerol Biosynthesis TG(22:0/13:0/i-20:0) (SMP0109790); De Novo Triacylglycerol Biosynthesis TG(22:0/13:0/i-21:0) (SMP0109791); De Novo Triacylglycerol Biosynthesis TG(22:0/13:0/i-22:0) (SMP0109792); De Novo Triacylglycerol Biosynthesis TG(22:0/13:0/i-24:0) (SMP0109793); De Novo Triacylglycerol Biosynthesis TG(22:0/14:0/10:0) (SMP0108440); De Novo Triacylglycerol Biosynthesis TG(22:0/14:0/13:0) (SMP0108422); De Novo Triacylglycerol Biosynthesis TG(22:0/14:0/a-13:0) (SMP0109794); De Novo Triacylglycerol Biosynthesis TG(22:0/14:0/a-15:0) (SMP0109795); De Novo Triacylglycerol Biosynthesis TG(22:0/14:0/a-17:0) (SMP0109796); De Novo Triacylglycerol Biosynthesis TG(22:0/14:0/a-21:0) (SMP0109797); De Novo Triacylglycerol Biosynthesis TG(22:0/14:0/a-25:0) (SMP0109798); De Novo Triacylglycerol Biosynthesis TG(22:0/14:0/i-12:0) (SMP0109799); De Novo Triacylglycerol Biosynthesis TG(22:0/14:0/i-13:0) (SMP0109800); De Novo Triacylglycerol Biosynthesis TG(22:0/14:0/i-14:0) (SMP0109801); De Novo Triacylglycerol Biosynthesis TG(22:0/14:0/i-15:0) (SMP0109802); De Novo Triacylglycerol Biosynthesis TG(22:0/14:0/i-16:0) (SMP0109803); De Novo Triacylglycerol Biosynthesis TG(22:0/14:0/i-17:0) (SMP0109804); De Novo Triacylglycerol Biosynthesis TG(22:0/14:0/i-18:0) (SMP0109805); De Novo Triacylglycerol Biosynthesis TG(22:0/14:0/i-19:0) (SMP0109806); De Novo Triacylglycerol Biosynthesis TG(22:0/14:0/i-20:0) (SMP0109807); De Novo Triacylglycerol Biosynthesis TG(22:0/14:0/i-21:0) (SMP0109808); De Novo Triacylglycerol Biosynthesis TG(22:0/14:0/i-22:0) (SMP0109809); De Novo Triacylglycerol Biosynthesis TG(22:0/14:0/i-24:0) (SMP0109810); De Novo Triacylglycerol Biosynthesis TG(22:0/15:0/10:0) (SMP0108425); De Novo Triacylglycerol Biosynthesis TG(22:0/15:0/8:0) (SMP0108410); De Novo Triacylglycerol Biosynthesis TG(22:0/15:0/a-13:0) (SMP0109811); De Novo Triacylglycerol Biosynthesis TG(22:0/15:0/a-15:0) (SMP0109812); De Novo Triacylglycerol Biosynthesis TG(22:0/15:0/a-17:0) (SMP0109813); De Novo Triacylglycerol Biosynthesis TG(22:0/15:0/a-21:0) (SMP0109814); De Novo Triacylglycerol Biosynthesis TG(22:0/15:0/a-25:0) (SMP0109815); De Novo Triacylglycerol Biosynthesis TG(22:0/15:0/i-12:0) (SMP0109816); De Novo Triacylglycerol Biosynthesis TG(22:0/15:0/i-13:0) (SMP0109817); De Novo Triacylglycerol Biosynthesis TG(22:0/15:0/i-14:0) (SMP0109818); De Novo Triacylglycerol Biosynthesis TG(22:0/15:0/i-15:0) (SMP0109819); De Novo Triacylglycerol Biosynthesis TG(22:0/15:0/i-16:0) (SMP0109820); De Novo Triacylglycerol Biosynthesis TG(22:0/15:0/i-17:0) (SMP0109821); De Novo Triacylglycerol Biosynthesis TG(22:0/15:0/i-18:0) (SMP0109822); De Novo Triacylglycerol Biosynthesis TG(22:0/15:0/i-19:0) (SMP0109823); De Novo Triacylglycerol Biosynthesis TG(22:0/15:0/i-20:0) (SMP0109824); De Novo Triacylglycerol Biosynthesis TG(22:0/15:0/i-21:0) (SMP0109825); De Novo Triacylglycerol Biosynthesis TG(22:0/15:0/i-22:0) (SMP0109826); De Novo Triacylglycerol Biosynthesis TG(22:0/15:0/i-24:0) (SMP0109827); De Novo Triacylglycerol Biosynthesis TG(22:0/16:0/10:0) (SMP0108404); De Novo Triacylglycerol Biosynthesis TG(22:0/16:0/12:0) (SMP0108406); De Novo Triacylglycerol Biosynthesis TG(22:0/16:0/a-13:0) (SMP0109828); De Novo Triacylglycerol Biosynthesis TG(22:0/16:0/a-15:0) (SMP0109829); De Novo Triacylglycerol Biosynthesis TG(22:0/16:0/a-17:0) (SMP0109830); De Novo Triacylglycerol Biosynthesis TG(22:0/16:0/a-21:0) (SMP0109831); De Novo Triacylglycerol Biosynthesis TG(22:0/16:0/a-25:0) (SMP0109832); De Novo Triacylglycerol Biosynthesis TG(22:0/16:0/i-12:0) (SMP0109833); De Novo Triacylglycerol Biosynthesis TG(22:0/16:0/i-13:0) (SMP0109834); De Novo Triacylglycerol Biosynthesis TG(22:0/16:0/i-14:0) (SMP0109835); De Novo Triacylglycerol Biosynthesis TG(22:0/16:0/i-15:0) (SMP0109836); De Novo Triacylglycerol Biosynthesis TG(22:0/16:0/i-16:0) (SMP0109837); De Novo Triacylglycerol Biosynthesis TG(22:0/16:0/i-17:0) (SMP0109838); De Novo Triacylglycerol Biosynthesis TG(22:0/16:0/i-18:0) (SMP0109839); De Novo Triacylglycerol Biosynthesis TG(22:0/16:0/i-19:0) (SMP0109840); De Novo Triacylglycerol Biosynthesis TG(22:0/16:0/i-20:0) (SMP0109841); De Novo Triacylglycerol Biosynthesis TG(22:0/16:0/i-21:0) (SMP0109842); De Novo Triacylglycerol Biosynthesis TG(22:0/16:0/i-22:0) (SMP0109843); De Novo Triacylglycerol Biosynthesis TG(22:0/16:0/i-24:0) (SMP0109844); De Novo Triacylglycerol Biosynthesis TG(22:0/17:0/10:0) (SMP0108439); De Novo Triacylglycerol Biosynthesis TG(22:0/17:0/12:0) (SMP0108402); De Novo Triacylglycerol Biosynthesis TG(22:0/17:0/14:0) (SMP0108415); De Novo Triacylglycerol Biosynthesis TG(22:0/17:0/15:0) (SMP0108434); De Novo Triacylglycerol Biosynthesis TG(22:0/17:0/16:0) (SMP0108412); De Novo Triacylglycerol Biosynthesis TG(22:0/17:0/17:0) (SMP0108431); De Novo Triacylglycerol Biosynthesis TG(22:0/17:0/8:0) (SMP0108409); De Novo Triacylglycerol Biosynthesis TG(22:0/17:0/a-13:0) (SMP0109845); De Novo Triacylglycerol Biosynthesis TG(22:0/17:0/a-15:0) (SMP0109846); De Novo Triacylglycerol Biosynthesis TG(22:0/17:0/a-17:0) (SMP0109847); De Novo Triacylglycerol Biosynthesis TG(22:0/17:0/a-21:0) (SMP0109848); De Novo Triacylglycerol Biosynthesis TG(22:0/17:0/a-25:0) (SMP0109849); De Novo Triacylglycerol Biosynthesis TG(22:0/17:0/i-12:0) (SMP0109850); De Novo Triacylglycerol Biosynthesis TG(22:0/17:0/i-13:0) (SMP0109851); De Novo Triacylglycerol Biosynthesis TG(22:0/17:0/i-14:0) (SMP0109852); De Novo Triacylglycerol Biosynthesis TG(22:0/17:0/i-15:0) (SMP0109853); De Novo Triacylglycerol Biosynthesis TG(22:0/17:0/i-16:0) (SMP0109854); De Novo Triacylglycerol Biosynthesis TG(22:0/17:0/i-17:0) (SMP0109855); De Novo Triacylglycerol Biosynthesis TG(22:0/17:0/i-18:0) (SMP0109856); De Novo Triacylglycerol Biosynthesis TG(22:0/17:0/i-19:0) (SMP0109857); De Novo Triacylglycerol Biosynthesis TG(22:0/17:0/i-20:0) (SMP0109858); De Novo Triacylglycerol Biosynthesis TG(22:0/17:0/i-21:0) (SMP0109859); De Novo Triacylglycerol Biosynthesis TG(22:0/17:0/i-22:0) (SMP0109860); De Novo Triacylglycerol Biosynthesis TG(22:0/17:0/i-24:0) (SMP0109861); De Novo Triacylglycerol Biosynthesis TG(22:0/18:0/10:0) (SMP0108421); De Novo Triacylglycerol Biosynthesis TG(22:0/18:0/17:0) (SMP0108417); De Novo Triacylglycerol Biosynthesis TG(22:0/18:0/8:0) (SMP0108432); De Novo Triacylglycerol Biosynthesis TG(22:0/18:0/a-13:0) (SMP0109862); De Novo Triacylglycerol Biosynthesis TG(22:0/18:0/a-15:0) (SMP0109863); De Novo Triacylglycerol Biosynthesis TG(22:0/18:0/a-17:0) (SMP0109864); De Novo Triacylglycerol Biosynthesis TG(22:0/18:0/a-21:0) (SMP0109865); De Novo Triacylglycerol Biosynthesis TG(22:0/18:0/a-25:0) (SMP0109866); De Novo Triacylglycerol Biosynthesis TG(22:0/18:0/i-12:0) (SMP0109867); De Novo Triacylglycerol Biosynthesis TG(22:0/18:0/i-13:0) (SMP0109868); De Novo Triacylglycerol Biosynthesis TG(22:0/18:0/i-14:0) (SMP0109869); De Novo Triacylglycerol Biosynthesis TG(22:0/18:0/i-15:0) (SMP0109870); De Novo Triacylglycerol Biosynthesis TG(22:0/18:0/i-16:0) (SMP0109871); De Novo Triacylglycerol Biosynthesis TG(22:0/18:0/i-17:0) (SMP0109872); De Novo Triacylglycerol Biosynthesis TG(22:0/18:0/i-18:0) (SMP0109873); De Novo Triacylglycerol Biosynthesis TG(22:0/18:0/i-19:0) (SMP0109874); De Novo Triacylglycerol Biosynthesis TG(22:0/18:0/i-20:0) (SMP0109875); De Novo Triacylglycerol Biosynthesis TG(22:0/18:0/i-21:0) (SMP0109876); De Novo Triacylglycerol Biosynthesis TG(22:0/18:0/i-22:0) (SMP0109877); De Novo Triacylglycerol Biosynthesis TG(22:0/18:0/i-24:0) (SMP0109878); De Novo Triacylglycerol Biosynthesis TG(22:0/22:0/10:0) (SMP0108424); De Novo Triacylglycerol Biosynthesis TG(22:0/22:0/12:0) (SMP0108435); De Novo Triacylglycerol Biosynthesis TG(22:0/22:0/13:0) (SMP0108433); De Novo Triacylglycerol Biosynthesis TG(22:0/22:0/17:0) (SMP0108438); De Novo Triacylglycerol Biosynthesis TG(22:0/22:0/22:0) (SMP0076986); De Novo Triacylglycerol Biosynthesis TG(22:0/22:0/22:1(13Z)) (SMP0076987); De Novo Triacylglycerol Biosynthesis TG(22:0/22:0/22:2(13Z,16Z)) (SMP0076988); De Novo Triacylglycerol Biosynthesis TG(22:0/22:0/22:4(7Z,10Z,13Z,16Z)) (SMP0076989); De Novo Triacylglycerol Biosynthesis TG(22:0/22:0/22:5(4Z,7Z,10Z,13Z,16Z)) (SMP0076990); De Novo Triacylglycerol Biosynthesis TG(22:0/22:0/22:5(7Z,10Z,13Z,16Z,19Z)) (SMP0076991); De Novo Triacylglycerol Biosynthesis TG(22:0/22:0/22:6(4Z,7Z,10Z,13Z,16Z,19Z)) (SMP0076992); De Novo Triacylglycerol Biosynthesis TG(22:0/22:0/24:0) (SMP0076993); De Novo Triacylglycerol Biosynthesis TG(22:0/22:0/24:1(15Z)) (SMP0076994); De Novo Triacylglycerol Biosynthesis TG(22:0/22:0/8:0) (SMP0108441); De Novo Triacylglycerol Biosynthesis TG(22:0/22:0/a-13:0) (SMP0109879); De Novo Triacylglycerol Biosynthesis TG(22:0/22:0/a-15:0) (SMP0109880); De Novo Triacylglycerol Biosynthesis TG(22:0/22:0/a-17:0) (SMP0109881); De Novo Triacylglycerol Biosynthesis TG(22:0/22:0/a-21:0) (SMP0109882); De Novo Triacylglycerol Biosynthesis TG(22:0/22:0/a-25:0) (SMP0109883); De Novo Triacylglycerol Biosynthesis TG(22:0/22:0/i-12:0) (SMP0109884); De Novo Triacylglycerol Biosynthesis TG(22:0/22:0/i-13:0) (SMP0109885); De Novo Triacylglycerol Biosynthesis TG(22:0/22:0/i-14:0) (SMP0109886)

Protein: Dihydroxyacetone phosphate acyltransferase (gene GNPAT, UniProt A4IF87, BMDBP00212) (part 39 of 47)